Causal activity model. Organism: Mus musculus.

1. activity of Igsf3 [mutant phenotype: PMID 27328461]
   is causally upstream of or within neuron projection morphogenesis [mutant phenotype: PMID 27328461]
2. activity of Tspan7 [mutant phenotype: PMID 27328461]
   is causally upstream of or within axonogenesis [mutant phenotype: PMID 27328461]
3. activity of Igsf3 [mutant phenotype: PMID 27328461]
   is causally upstream of or within step 4 (cell morphogenesis) [mutant phenotype: PMID 27328461]
4. cell morphogenesis
   occurs in: neuron [PMID 27328461]
5. activity of Igsf3 [mutant phenotype: PMID 27328461]
   is causally upstream of or within step 6 (cell differentiation) [mutant phenotype: PMID 27328461]
6. cell differentiation
   occurs in: granule cell [PMID 27328461]
7. activity of Igsf3 [mutant phenotype: PMID 27328461]
   is causally upstream of or within axonogenesis [mutant phenotype: PMID 27328461]
8. activity of Igsf3 [mutant phenotype: PMID 27328461]
   is causally upstream of or within collateral sprouting [mutant phenotype: PMID 27328461]
9. activity of Igsf3 [mutant phenotype: PMID 27328461]
   is causally upstream of or within step 10 (protein-containing complex assembly) [mutant phenotype: PMID 27328461]
10. protein-containing complex assembly
   occurs in: granule cell [PMID 27328461]
11. protein binding, enabled by Igsf3 [physical interaction: PMID 27328461]
12. protein binding, enabled by Tspan7 [physical interaction: PMID 27328461]

Gene products: Igsf3, Tspan7

Model: Igsf3, Tspan7 mouse PMID:27328461